Organism: Nitratidesulfovibrio vulgaris (strain DSM 19637 / Miyazaki F) (Desulfovibrio vulgaris)

Sub-pathway: AMP from ADP
Step 1 of 1: Adenylate kinase, gene adk (DvMF_0293), UniProt B8DPG3, EC 2.7.4.3
  AMP + ATP = 2 ADP [RHEA:12973]
  Location: Cytoplasm
  Function: Catalyzes the reversible transfer of the terminal phosphate group between ATP and AMP. Plays an important role in cellular energy homeostasis and in adenine nucleotide metabolism.
  Evidence for the pathway: by sequence model

Pathway: AMP biosynthesis via salvage pathway (purine metabolism) in Nitratidesulfovibrio vulgaris (strain DSM 19637 / Miyazaki F) (Desulfovibrio vulgaris).
